C7a-C8y:O7a+*-*+N4x:C2c+O6a-C8y+O5x; N1a-N4x:*-C8y:C5a-C8y
KEGG reaction class RC02733 (atom-type changes at the reaction centre, the different atoms and the matched atoms)

## Substrate-product pairs
- Thymine / (Z)-2-Methylureidoacrylate peracid

## Reactions
- Thymine + Reduced FMN + Oxygen <=> (Z)-2-Methylureidoacrylate peracid + FMN (R09937)
